Organism: Aster yellows witches'-broom phytoplasma (strain AYWB)

Sub-pathway: AMP from ADP
Step 1 of 1: Adenylate kinase, gene adk (AYWB_501), UniProt Q2NIX5, EC 2.7.4.3
  AMP + ATP = 2 ADP [RHEA:12973]
  Location: Cytoplasm
  Evidence for the pathway: by sequence model

Pathway: AMP biosynthesis via salvage pathway (purine metabolism) in Aster yellows witches'-broom phytoplasma (strain AYWB).
